sto (ZFIN:ZDB-GENE-070117-2398)
GO-CAM causal activity model. Organism: Danio rerio.

Annotated activities:
- ZDB-GENE-070117-2398 acts causally upstream of or within pectoral fin development [mutant phenotype: PMID 9007245]